MNXR129927: reaction in the MetaNetX namespace

Reaction: 2-Aminobenzoyl-KLR (MNXM162274) + GSKQ-N-(2,4-dinitrophenyl)ethylenediamine (MNXM167875) = 2-Aminobenzoyl-KLRGSKQ-N-(2,4-dinitrophenyl)ethylenediamine (MNXM165763) + H2O (WATER)
Not balanced or not checked.
EC numbers: 3.4.21

The same reaction in each source database:
- SABIO-RK 10662: H2O + 2-Aminobenzoyl-KLRGSKQ-N-(2,4-dinitrophenyl)ethylenediamine = 2-Aminobenzoyl-KLR + GSKQ-N-(2,4-dinitrophenyl)ethylenediamine
